Organism: Mus musculus

Receptors in cell-cell communication lists:
- Ccr6 (C-C chemokine receptor type 6): listed by ConnectomeDB2025; PMID 11714836
- Tlr4 (Toll-like receptor 4): listed by ConnectomeDB2025; PMID 12411706

Ligand: Defb2
Protein name: Beta-defensin 2